Candidate Homo sapiens genes, from OCR of the figure and alias matching: DHCR7, DBP, CYP27A1

Caption: Schematic diagram of vitamin D metabolic activation and signaling pathways (by Figdraw). Vitamin D can be sourced from the endogenous synthesis of vitamin D3 (D3) in the skin via UVB irradiation, as well as from the dietary intake of vitamin D2 (D2) or D3. Upon entering the circulation, both D2 and D3 are transported by vitamin D binding protein (DBP) to the liver. There, enzymes such as CYP2R1 and CYP27A1 catalyze the formation of 25-hydroxyvitamin D [25(OH)D], which serves as the primary circulating form and an indicator of vitamin D status. Subsequently, in the kidneys, 25(OH)D is converted by CYP27B1 (1α-hydroxylase) into the active hormone 1,25(OH)2D. This renal conversion is stimulated by parathyroid hormone (PTH) and inhibited by fibroblast growth factor 23 (FGF23), as well as by 1,25(OH)2D itself through negative feedback mechanisms. Notably, various extrarenal tissues, including skin keratinocytes and macrophages, also express CYP27B1, facilitating the local synthesis of 1,25(OH)2D for autocrine and paracrine actions. CYP24A1 (24-hydroxylase) metabolizes both 25(OH)D and 1,25(OH)2D into inactive metabolites. The 1,25(OH)2D exerts its biological effects through both genomic and non-genomic mechanisms. In the non-genomic pathway, as a ligand, 1,25(OH)2D binds to the intracellular vitamin D receptor (VDR). The activated VDR forms a heterodimer with the Retinoid X Receptor (RXR), which subsequently binds to vitamin D response elements (VDREs) located in the promoter and enhancer regions of target genes. Through the recruitment of co-factors, including co-activators and co-repressors, the VDR/RXR complex modulates the transcription of target genes, thereby eliciting diverse biological effects pertinent to the pathophysiology of diabetic foot ulcers (DFUs), such as inducing antimicrobial peptides (AMPs), modulating immune responses, and influencing cell proliferation and differentiation. The non-genomic pathway involves the binding of 1,25(OH)2D to membrane-bound VDR (mVDR) or other membrane receptors (e.g., MARRS) on the cell surface, rapidly activating intracellular signaling cascades (e.g., Ca2+ influx, cAMP/PKA, PLC/PKC, MAPK/ERK, PI3K/Akt pathways), leading to rapid cellular responses
Paper: The Multi-Dimensional Role of Vitamin D in the Pathophysiology and Treatment of Diabetic Foot Ulcers: From Molecular Mechanisms to Clinical Translation. Weiwei Tang, et al. Int J Mol Sci. 2025 Jun;26(12). PMC12192670, F1
Pathway figure: Vitamin D metabolic activation and signaling pathways (by Figdraw)
